Compound: 5-Methyldeoxycytidine diphosphate
KEGG compound C04187

Properties
  Formula: C10H17N3O10P2
  Exact mass: 401.0389
  Mol weight: 401.20

Reactions
  ATP + Deoxy-5-methylcytidylate <=> ADP + 5-Methyldeoxycytidine diphosphate (R04235, EC 2.7.4.19)

Cross-references
  PubChem: 6863
  NIKKAJI: J2.747.534E
